A KEGG ortholog group

Reactions catalysed
  ATP + H2O <=> AMP + Diphosphate (R00087)
  NAD+ + H2O <=> AMP + Nicotinamide D-ribonucleotide (R00103)
  UDP-glucose + H2O <=> UMP + D-Glucose 1-phosphate (R00287)
  GTP + H2O <=> GMP + Diphosphate (R00426)
  CTP + H2O <=> CMP + Diphosphate (R00515)
  UTP + H2O <=> UMP + Diphosphate (R00662)
  Deamino-NAD+ + H2O <=> AMP + Nicotinate D-ribonucleotide (R03004)
  Dephospho-CoA + H2O <=> Pantetheine 4'-phosphate + AMP (R03036)
  dTTP + H2O <=> dTMP + Diphosphate (R11323)
  ITP + H2O <=> IMP + Diphosphate (R00720)

Pathways
  Purine metabolism (map00230)
  Pyrimidine metabolism (map00240)
  Nicotinate and nicotinamide metabolism (map00760)
  Pantothenate and CoA biosynthesis (map00770)
  Metabolic pathways (map01100)
  Nucleotide metabolism (map01232)

Functional classification
  Enzymes > 3. Hydrolases > 3.6  Acting on acid anhydrides > 3.6.1  In phosphorus-containing anhydrides > 3.6.1.9  nucleotide diphosphatase

Name of this ortholog: nucleoside triphosphate diphosphatase
KEGG ortholog K04765
Symbol: mazG
EC: 3.6.1.9

Genes in model organisms
  Escherichia coli K-12 MG1655: mazG
  Mycobacterium tuberculosis H37Rv: Rv1021
  Pseudomonas aeruginosa PAO1: PA0935

Cross-references
  COG: COG1694
  GO: 0004551

References
  Zhang J and Inouye M. MazG, a nucleoside triphosphate pyrophosphohydrolase, interacts with Era, an essential GTPase in Escherichia coli. J Bacteriol 184:5323-9 (2002) doi:10.1128/JB.184.19.5323-5329.2002
